# cis,cis-2,4-Dihydroxy-5-methyl-6-oxo-2,4-hexadienoate + H2O <=> (S)-Methylmalonate semialdehyde + Pyruvate
KEGG reaction R09238

[Equation]
cis,cis-2,4-Dihydroxy-5-methyl-6-oxo-2,4-hexadienoate + H2O <=> (S)-Methylmalonate semialdehyde + Pyruvate

[Compounds]
H2O (C00001, H2O)
Pyruvate (C00022, C3H4O3)
(S)-Methylmalonate semialdehyde (C06002, C4H6O3)
cis,cis-2,4-Dihydroxy-5-methyl-6-oxo-2,4-hexadienoate (C18318, C7H8O5)

[Substrate-product pairs]
(S)-Methylmalonate semialdehyde / cis,cis-2,4-Dihydroxy-5-methyl-6-oxo-2,4-hexadienoate (RC02470)
Pyruvate / cis,cis-2,4-Dihydroxy-5-methyl-6-oxo-2,4-hexadienoate (RC02471)

[Pathways]
Nitrotoluene degradation (map00633)
Microbial metabolism in diverse environments (map01120)

[Enzymes]
(EC 3.7.1.-)

[Comment]
2,4-dihydroxy-5-methyl-6-oxo-2,4-hexadienoate hydrolase
